Curated chemical-gene interactions, Comparative Toxicogenomics Database
Organism: Homo sapiens

The compound results in increased expression of mRNA:
- CCL2, CD36, ITGB1, MMP9, PTGES, TLR4 (PMID 24802026)
- CCN5, CXCL12, E2F1, PGR, TFF1 (PMID 17872378)
- ABCB1, ABCC1, HMOX1, NQO1 (PMID 33880675)
- CXCL8, ICAM1, SELE, VCAM1 (PMID 19426978)
- CCL3, CCL4 (PMID 24370436)
- ABCA1 (PMID 15148325)
- SNCA (PMID 18841091)
- VEGFA (PMID 27856279)
- VIM (PMID 33131013)

The compound results in increased expression of protein:
- HMOX1, HSPA9, MYC, NQO1 (PMID 33880675)
- ABCA1, ABCG1 (PMID 17088262)
- ACTA2, VIM (PMID 33131013)
- BACE1 (PMID 19126211)
- HIF1A (PMID 27856279)
- PGR (PMID 17872378)
- PTGS2 (PMID 24802026)
- SNCA (PMID 18841091)
- STAR (PMID 15863358)

The compound results in increased phosphorylation of protein:
- AKT1, GSK3B, MAPK1, MAPK3 (PMID 33131013)
- MTOR, PIK3R1 (PMID 38180513)
- STAT3 (PMID 27856279)

The compound results in decreased activity of protein:
- ALPP (PMID 38180513)
- CES1 (PMID 19761868)
- HMGCR (PMID 18024962)
- LDLR (PMID 8820113)
- SMPD2 (PMID 15261762)

The compound results in decreased expression of protein:
- CGB1, ERVFRD-1, ERVW-1, GCM1 (PMID 38180513)
- CDH5 (PMID 33131013)

The compound results in increased secretion of protein:
- CCL3, CCL4 (PMID 24370436)
- IL6 (PMID 11851725)
- VEGFA (PMID 27856279)

The compound results in decreased expression of mRNA:
- CDH5, CDH6 (PMID 33131013)
- ERBB4 (PMID 17872378)

The compound results in increased activity of protein:
- CTNNB1 (PMID 33131013)
- NR5A1 (PMID 9144161)

The compound results in decreased secretion of protein alternative form:
- APP (PMID 19158428)

The compound results in increased expression of protein alternative form:
- APP (PMID 19126211)

The compound results in increased degradation of protein:
- ESR1 (PMID 17872378)

The compound metabolite results in decreased activity of protein:
- HMGCR (PMID 9059514)

Interactions in context:
- [Fingolimod Hydrochloride results in increased abundance of the compound] which results in increased expression of ABCA1 mRNA (PMID 20056921)
- Acetylcysteine inhibits the reaction [the compound results in increased expression of ACTA2 protein] (PMID 33131013)
- CTNNB1 protein affects the reaction [the compound results in increased expression of ACTA2 protein] (PMID 33131013)
- SCIO-469 inhibits the reaction [the compound results in increased expression of ACTA2 protein] (PMID 33131013)
- YWHAH protein affects the reaction [the compound results in increased expression of ACTA2 protein] (PMID 33131013)
- 2-(4-morpholinyl)-8-phenyl-4H-1-benzopyran-4-one inhibits the reaction [the compound results in increased phosphorylation of AKT1 protein] (PMID 33131013, 38180513)
- HSPA9 protein promotes the reaction [the compound results in increased phosphorylation of AKT1 protein] (PMID 33880675)
- the compound results in decreased metabolism of and results in decreased secretion of APP protein (PMID 15148325)
- CAT protein inhibits the reaction [the compound results in increased expression of HSPA9 protein] (PMID 33880675)
- [24-hydroxycholesterol co-treated with the compound co-treated with cholest-5-en-3 beta,7 alpha-diol] results in increased expression of CCL2 mRNA (PMID 24802026)
- Quercetin analog inhibits the reaction [[24-hydroxycholesterol co-treated with the compound co-treated with cholest-5-en-3 beta,7 alpha-diol] results in increased expression of CCL2 mRNA] (PMID 24802026)
- Quercetin analog inhibits the reaction [the compound results in increased expression of CCL2 mRNA] (PMID 24802026)
- Fulvestrant inhibits the reaction [the compound results in increased expression of CCN5 mRNA] (PMID 17872378)
- [24-hydroxycholesterol co-treated with the compound co-treated with cholest-5-en-3 beta,7 alpha-diol] results in increased expression of CD36 mRNA (PMID 24802026)
- Quercetin analog inhibits the reaction [[24-hydroxycholesterol co-treated with the compound co-treated with cholest-5-en-3 beta,7 alpha-diol] results in increased expression of CD36 mRNA] (PMID 24802026)
- Quercetin analog inhibits the reaction [the compound results in increased expression of CD36 mRNA] (PMID 24802026)
- Quercetin inhibits the reaction [[24-hydroxycholesterol co-treated with the compound co-treated with cholest-5-en-3 beta,7 alpha-diol] results in increased expression of CD36 mRNA] (PMID 24802026)
- Quercetin inhibits the reaction [the compound results in increased expression of CD36 mRNA] (PMID 24802026)
- Acetylcysteine inhibits the reaction [the compound results in decreased expression of CDH5 protein] (PMID 33131013)
- CTNNB1 protein affects the reaction [the compound results in decreased expression of CDH5 protein] (PMID 33131013)
- SCIO-469 inhibits the reaction [the compound results in decreased expression of CDH5 protein] (PMID 33131013)
- YWHAH protein affects the reaction [the compound results in decreased expression of CDH5 protein] (PMID 33131013)
- the compound inhibits the reaction [CES1 protein results in increased metabolism of bioresmethrin] (PMID 19761868)
- 2-(4-morpholinyl)-8-phenyl-4H-1-benzopyran-4-one inhibits the reaction [the compound results in decreased expression of CGB1 protein] (PMID 38180513)
- the compound inhibits the reaction [CTNNB1 protein binds to GSK3B protein] (PMID 33131013)
- the compound inhibits the reaction [YWHAH protein binds to CTNNB1 protein] (PMID 33131013)
- the compound results in increased expression of and affects the localization of CTNNB1 protein (PMID 33131013)
- Acetylcysteine inhibits the reaction [the compound inhibits the reaction [GSK3B protein binds to CTNNB1 protein]] (PMID 33131013)
- Acetylcysteine inhibits the reaction [the compound inhibits the reaction [YWHAH protein binds to CTNNB1 protein]] (PMID 33131013)
- Acetylcysteine inhibits the reaction [the compound results in increased expression of and results in increased activity of CTNNB1 protein] (PMID 33131013)
- CTNNB1 protein affects the reaction [the compound results in increased expression of VIM protein] (PMID 33131013)
- SCIO-469 inhibits the reaction [the compound inhibits the reaction [CTNNB1 protein binds to GSK3B protein]] (PMID 33131013)
- SCIO-469 inhibits the reaction [the compound inhibits the reaction [YWHAH protein binds to CTNNB1 protein]] (PMID 33131013)
- SCIO-469 inhibits the reaction [the compound results in increased expression of and results in increased activity of CTNNB1 protein] (PMID 33131013)
- YWHAH protein affects the reaction [the compound results in increased expression of and results in increased activity of CTNNB1 protein] (PMID 33131013)
- Fulvestrant inhibits the reaction [the compound results in increased expression of CXCL12 mRNA] (PMID 17872378)
- [24-hydroxycholesterol co-treated with the compound co-treated with cholest-5-en-3 beta,7 alpha-diol] results in increased expression of CXCL8 mRNA (PMID 24802026)
- Quercetin analog inhibits the reaction [[24-hydroxycholesterol co-treated with the compound co-treated with cholest-5-en-3 beta,7 alpha-diol] results in increased expression of CXCL8 mRNA] (PMID 24802026)
- CYP27A1 protein results in increased abundance of the compound (PMID 12119285)
- CYP27A1 protein results in increased chemical synthesis of the compound (PMID 11714861, 12531903, 14622972)
- [CYP27A1 protein results in increased hydroxylation of Cholesterol] which results in increased chemical synthesis of the compound (PMID 9660774)
- [CYP27A1 protein results in increased metabolism of Cholesterol] which results in increased chemical synthesis of the compound (PMID 11408283, 9215552)
- [[CYP27A1 protein results in increased metabolism of Cholesterol] which results in increased chemical synthesis of the compound] which results in increased activity of HMGCR protein (PMID 11408283)
- [CYP27A1 protein results in increased oxidation of the compound] which results in increased chemical synthesis of 3-hydroxy-5-cholestenoic acid (PMID 9660774)
- [TGFB1 protein results in increased expression of CYP27A1 protein] which results in increased abundance of the compound (PMID 15708352)
- CYP7A1 protein results in increased metabolism of the compound (PMID 10882719)
- CYP7B1 protein results in increased hydroxylation of the compound (PMID 10588945)
- 2-(4-morpholinyl)-8-phenyl-4H-1-benzopyran-4-one inhibits the reaction [the compound results in decreased expression of ERVFRD-1 protein] (PMID 38180513)
- 2-(4-morpholinyl)-8-phenyl-4H-1-benzopyran-4-one inhibits the reaction [the compound results in decreased expression of ERVW-1 protein] (PMID 38180513)
- the compound binds to and affects the folding of and results in increased activity of ESR1 protein (PMID 17872378)
- the compound binds to and results in decreased activity of ESR1 protein (PMID 17873880)
- the compound inhibits the reaction [Estradiol binds to and results in increased activity of ESR1 protein] (PMID 17872378)
- the compound inhibits the reaction [Estradiol results in increased activity of ESR1 protein] (PMID 17873880)
- the compound promotes the reaction [ESR1 protein binds to TFF1 promoter] (PMID 17872378)
- Fulvestrant inhibits the reaction [the compound results in increased activity of ESR1 protein] (PMID 17872378)
- the compound binds to and affects the folding of and results in increased activity of ESR2 protein (PMID 17872378)
- the compound binds to and results in decreased activity of ESR2 protein (PMID 17873880)
- the compound inhibits the reaction [Estradiol results in increased activity of ESR2 protein] (PMID 17873880)
- 2-(4-morpholinyl)-8-phenyl-4H-1-benzopyran-4-one inhibits the reaction [the compound results in decreased expression of GCM1 protein] (PMID 38180513)
- the compound inhibits the reaction [YWHAH protein binds to GSK3B protein] (PMID 33131013)
- Acetylcysteine inhibits the reaction [the compound inhibits the reaction [YWHAH protein binds to GSK3B protein]] (PMID 33131013)
- Acetylcysteine inhibits the reaction [the compound results in increased phosphorylation of GSK3B protein] (PMID 33131013)
- SCIO-469 inhibits the reaction [the compound inhibits the reaction [YWHAH protein binds to GSK3B protein]] (PMID 33131013)
- SCIO-469 inhibits the reaction [the compound results in increased phosphorylation of GSK3B protein] (PMID 33131013)
- YWHAH protein affects the reaction [the compound results in increased phosphorylation of GSK3B protein] (PMID 33131013)
- HSPA9 protein promotes the reaction [the compound results in increased expression of HIF1A protein] (PMID 33880675)
- Dehydroepiandrosterone inhibits the reaction [the compound results in decreased activity of HMGCR protein] (PMID 9059514)
- Pregnenolone inhibits the reaction [the compound results in decreased activity of HMGCR protein] (PMID 9059514)
- HSPA9 protein promotes the reaction [the compound results in increased expression of MYC protein] (PMID 33880675)
- the compound promotes the reaction [Lipopolysaccharides results in increased secretion of IL1B protein] (PMID 11851725)
- [24-hydroxycholesterol co-treated with the compound co-treated with cholest-5-en-3 beta,7 alpha-diol] results in increased expression of ITGB1 mRNA (PMID 24802026)
- Quercetin analog inhibits the reaction [[24-hydroxycholesterol co-treated with the compound co-treated with cholest-5-en-3 beta,7 alpha-diol] results in increased expression of ITGB1 mRNA] (PMID 24802026)
- Quercetin analog inhibits the reaction [the compound results in increased expression of ITGB1 mRNA] (PMID 24802026)
- Quercetin inhibits the reaction [[24-hydroxycholesterol co-treated with the compound co-treated with cholest-5-en-3 beta,7 alpha-diol] results in increased expression of ITGB1 mRNA] (PMID 24802026)
- LCAT protein results in increased metabolism of the compound (PMID 7744831)
- U 0126 inhibits the reaction [the compound results in increased phosphorylation of MAPK1 protein] (PMID 33131013)
- U 0126 inhibits the reaction [the compound results in increased phosphorylation of MAPK3 protein] (PMID 33131013)
- Quercetin analog inhibits the reaction [the compound results in increased expression of MMP9 mRNA] (PMID 24802026)
- 2-(4-morpholinyl)-8-phenyl-4H-1-benzopyran-4-one inhibits the reaction [the compound results in increased phosphorylation of MTOR protein] (PMID 38180513)
- the compound promotes the reaction [NR5A1 protein results in increased expression of STAR protein] (PMID 9804848)
- Fulvestrant inhibits the reaction [the compound results in increased expression of PGR mRNA] (PMID 17872378)
- 2-(4-morpholinyl)-8-phenyl-4H-1-benzopyran-4-one inhibits the reaction [the compound results in increased phosphorylation of PIK3R1 protein] (PMID 38180513)
- Quercetin analog inhibits the reaction [the compound results in increased expression of PTGES mRNA] (PMID 24802026)
- Quercetin inhibits the reaction [the compound results in increased expression of PTGES mRNA] (PMID 24802026)
- [24-hydroxycholesterol co-treated with the compound co-treated with cholest-5-en-3 beta,7 alpha-diol] results in increased expression of PTGS2 protein (PMID 24802026)
- STAR protein results in increased abundance of the compound (PMID 15863358)
- Acetylcysteine inhibits the reaction [the compound results in increased phosphorylation of STAT3 protein] (PMID 27856279)
- STAT3 protein promotes the reaction [the compound results in increased expression of VEGFA mRNA] (PMID 27856279)
- STAT3 protein promotes the reaction [the compound results in increased secretion of VEGFA protein] (PMID 27856279)
- Fulvestrant inhibits the reaction [the compound results in increased expression of TFF1 mRNA] (PMID 17872378)
- [24-hydroxycholesterol co-treated with the compound co-treated with cholest-5-en-3 beta,7 alpha-diol] results in increased expression of TLR4 mRNA (PMID 24802026)
- Quercetin analog inhibits the reaction [[24-hydroxycholesterol co-treated with the compound co-treated with cholest-5-en-3 beta,7 alpha-diol] results in increased expression of TLR4 mRNA] (PMID 24802026)
- Quercetin analog inhibits the reaction [the compound results in increased expression of TLR4 mRNA] (PMID 24802026)
- Quercetin inhibits the reaction [[24-hydroxycholesterol co-treated with the compound co-treated with cholest-5-en-3 beta,7 alpha-diol] results in increased expression of TLR4 mRNA] (PMID 24802026)
- Quercetin inhibits the reaction [the compound results in increased expression of TLR4 mRNA] (PMID 24802026)
- Acetylcysteine inhibits the reaction [the compound results in increased expression of VEGFA mRNA] (PMID 27856279)
- Acetylcysteine inhibits the reaction [the compound results in increased secretion of VEGFA protein] (PMID 27856279)
- Acetylcysteine inhibits the reaction [the compound results in increased expression of VIM protein] (PMID 33131013)
- SCIO-469 inhibits the reaction [the compound results in increased expression of VIM protein] (PMID 33131013)
- YWHAH protein affects the reaction [the compound results in increased expression of VIM protein] (PMID 33131013)

Effects on cell and tissue processes:
- 2-(4-morpholinyl)-8-phenyl-4H-1-benzopyran-4-one inhibits the reaction [the compound results in decreased cell-cell fusion], in Trophoblasts, Cells, Cultured (PMID 38180513)
- the compound inhibits the reaction [Colforsin results in increased cell-cell fusion], in Placenta, Trophoblasts, Cell Line, Tumor (PMID 38180513)
- the compound results in decreased cell-cell fusion, in Trophoblasts, Cells, Cultured (PMID 38180513)
- the compound results in increased cell migration, in MCF-7 Cells (PMID 33131013)
- the compound results in increased cell migration, in Breast, Cell Line, Tumor (PMID 33131013)
- SCIO-469 inhibits the reaction [the compound results in increased cell migration], in MCF-7 Cells (PMID 33131013)
- SCIO-469 inhibits the reaction [the compound results in increased cell migration], in Breast, Cell Line, Tumor (PMID 33131013)
- the compound results in decreased cellular metabolic process, in Hep G2 Cells (PMID 33880675)
- [the compound results in decreased susceptibility to Doxorubicin] inhibits the reaction [Doxorubicin results in decreased cellular metabolic process], in Hep G2 Cells (PMID 33880675)
- [the compound results in decreased susceptibility to Fluorouracil] inhibits the reaction [Fluorouracil results in decreased cellular metabolic process], in Hep G2 Cells (PMID 33880675)
- [the compound results in decreased susceptibility to Oxaliplatin] inhibits the reaction [Oxaliplatin results in decreased cellular metabolic process], in Hep G2 Cells (PMID 33880675)
- [the compound results in decreased susceptibility to Sorafenib] inhibits the reaction [Sorafenib results in decreased cellular metabolic process], in Hep G2 Cells (PMID 33880675)
- HSPA9 protein affects the reaction [[the compound results in decreased susceptibility to Doxorubicin] inhibits the reaction [Doxorubicin results in decreased cellular metabolic process]], in Hep G2 Cells (PMID 33880675)
- HSPA9 protein affects the reaction [[the compound results in decreased susceptibility to Fluorouracil] inhibits the reaction [Fluorouracil results in decreased cellular metabolic process]], in Hep G2 Cells (PMID 33880675)
- HSPA9 protein affects the reaction [[the compound results in decreased susceptibility to Oxaliplatin] inhibits the reaction [Oxaliplatin results in decreased cellular metabolic process]], in Hep G2 Cells (PMID 33880675)
- HSPA9 protein affects the reaction [[the compound results in decreased susceptibility to Sorafenib] inhibits the reaction [Sorafenib results in decreased cellular metabolic process]], in Hep G2 Cells (PMID 33880675)
- HSPA9 protein inhibits the reaction [the compound results in decreased cellular metabolic process], in Hep G2 Cells (PMID 33880675)
- the compound results in increased endothelial tube morphogenesis, in Human Umbilical Vein Endothelial Cells (PMID 27856279)
- [the compound results in increased secretion of VEGFA protein] which results in increased endothelial tube morphogenesis, in Human Umbilical Vein Endothelial Cells (PMID 27856279)
- Acetylcysteine inhibits the reaction [the compound results in increased endothelial tube morphogenesis], in Human Umbilical Vein Endothelial Cells (PMID 27856279)
- STAT3 protein promotes the reaction [the compound results in increased endothelial tube morphogenesis], in Human Umbilical Vein Endothelial Cells (PMID 27856279)
- the compound affects glucose import, in Hep G2 Cells (PMID 33880675)
- [the compound affects glucose import] which results in increased import of Glucose, in Hep G2 Cells (PMID 33880675)
- HSPA9 protein inhibits the reaction [[the compound affects glucose import] which results in increased import of Glucose], in Hep G2 Cells (PMID 33880675)
- the compound affects homeostasis of number of cells, in Hep G2 Cells (PMID 33880675)
- HSPA9 protein affects the reaction [the compound affects homeostasis of number of cells], in Hep G2 Cells (PMID 33880675)
- the compound affects hydrogen peroxide metabolic process, in Hep G2 Cells (PMID 33880675)
- [the compound affects hydrogen peroxide metabolic process] which results in increased abundance of Hydrogen Peroxide, in Hep G2 Cells (PMID 33880675)
- the compound affects positive regulation of chemokine production, in Monocytes, Cell Line (PMID 24370436)
- the compound results in increased positive regulation of reactive oxygen species biosynthetic process, in Human Umbilical Vein Endothelial Cells (PMID 27856279)
- Acetylcysteine inhibits the reaction [the compound results in increased positive regulation of reactive oxygen species biosynthetic process], in MCF-7 Cells (PMID 27856279)
- the compound affects protein kinase B signaling, in Monocytes, Cell Line (PMID 24370436)
- the compound affects reactive oxygen species metabolic process, in Hep G2 Cells, Intracellular Space (PMID 33880675)
- the compound affects reactive oxygen species metabolic process, in Human Umbilical Vein Endothelial Cells (PMID 33131013)
- [the compound affects reactive oxygen species metabolic process] which results in increased abundance of Reactive Oxygen Species, in Hep G2 Cells, Intracellular Space (PMID 33880675)
- [the compound affects reactive oxygen species metabolic process] which results in increased abundance of Reactive Oxygen Species, in Human Umbilical Vein Endothelial Cells (PMID 33131013)
- Acetylcysteine inhibits the reaction [[the compound affects reactive oxygen species metabolic process] which results in increased abundance of Reactive Oxygen Species], in Human Umbilical Vein Endothelial Cells (PMID 33131013)
- the compound affects superoxide anion generation, in Hep G2 Cells (PMID 33880675)
- [the compound affects superoxide anion generation] which results in increased abundance of Superoxides, in Hep G2 Cells (PMID 33880675)
- the compound affects T-helper 1 cell chemotaxis, in Jurkat Cells (PMID 24370436)

Compound: 27-hydroxycholesterol (MeSH C076996)
